Organism: Schizosaccharomyces pombe 972h-

Components:
sec62 (Translocation protein sec62, UniProt O13787)
sec67 (ER protein translocation subcomplex subunit sec67, UniProt O14085)
sec63 (Translocation protein sec63, UniProt Q9HGN7)
sec66 (Translocation protein sec66, UniProt Q9UUA4)

Evidence: biological system reconstruction evidence based on orthology evidence used in manual assertion (ECO:0005544)

Complex: SEC62-SEC63 complex
Complex Portal accession: CPX-26618
Also called: Sec62-Sec63-Sec71-Sec72 complex; SEC62/SEC63 complex

Required for post-translational translocation of nascent proteins into the endoplasmic reticulum. Plays a crucial role in targeting of the signal recognition particle-independent protein substrate to the protein-conducting channel and also in the assembly of the post-translocon complex.

Gene Ontology: rough endoplasmic reticulum membrane (GO:0030867); Sec62/Sec63 complex (GO:0031207); posttranslational protein targeting to membrane, translocation (GO:0031204)